NHERF1 (Homo sapiens): relations recorded in NCI Pathway Interaction Database
Pathway Commons derived these pairs by rule from the database's reactions. Any PMIDs belong to those reactions, and may not test the pair.

NHERF1 catalyses a step that follows the step catalysed by PIP5K1A [PMID 1652056, 7982920, 8052307, 8632828, 9029085, 9307042 and 25 more]; PIP5K1B [PMID 1652056, 7982920, 8052307, 8632828, 9029085, 9307042 and 30 more]; PIP5K1C [PMID 1652056, 7982920, 8052307, 8632828, 9029085, 9307042 and 30 more]; PITPNA [PMID 1652056, 7982920, 8052307, 9029085, 9307042, 9593664 and 24 more].
NHERF1 catalyses a step that precedes the step catalysed by CSF2 [PMID 1652056, 7556092, 7982920, 8052307, 8643691, 9029085 and 34 more]; CSF2RA [PMID 1652056, 7556092, 7982920, 8052307, 8643691, 9029085 and 34 more]; CSF2RB [PMID 1652056, 7556092, 7982920, 8052307, 8643691, 9029085 and 34 more]; INPP5D [PMID 1652056, 7556092, 7982920, 8052307, 8643691, 9029085 and 34 more]; INPPL1 [PMID 1652056, 7556092, 7982920, 8052307, 8643691, 9029085 and 34 more].